Caption: The substrates are ubiquitylated through multiple rounds of a linear reaction catalyzed by E1, E2 and E3. Shown as an example is the N-end rule pathway.
Paper: Multivalency-Assisted Control of Intracellular Signaling Pathways: Application for Ubiquitin-Dependent N-End Rule Pathway. Shashikanth M. Sriram, et al. Chem Biol. ;16(2):121-131. PMC2665046, F2
Pathway figure: Multivalency-Assisted Control of Intracellular Signaling Pathways: Application for Ubiquitin-Dependent N-End Rule Pathway
